Pseudomonas aeruginosa UCBPP-PA14 (BioModels MODEL2106110001): Glutathione metabolism
Organism: Pseudomonas aeruginosa UCBPP-PA14
7 reactions and 8 genes.

reaction | equation | compartment | EC | gene rule | PMID
Phosphogluconate dehydrogenase | NADP + 6-Phospho-D-gluconate => NADPH + CO2 + D-Ribulose5-phosphate | cytosol | 1.1.1.44 | PA14_54670 | - Closed in the default model.
Isocitrate dehydrogenase (NADP) | NADP + Isocitrate => NADPH + CO2 + 2-Oxoglutarate | cytosol | 1.1.1.42 | icd [PA14_30190] | - Closed in the default model.
ornithine decarboxylase | Ornithine + H+ => CO2 + Putrescine | cytosol | 4.1.1.17 | speC [PA14_58630] or adi [PA14_41020] | -
Spermidine synthase | Putrescine + S-Adenosylmethioninamine => H+ + 5-Methylthioadenosine + Spermidine | cytosol | 2.5.1.16 | speE [PA14_42690] | -
Gamma-glutamylcysteine synthetase | ATP + L-Glutamate + L-Cysteine => ADP + Phosphate + H+ + gamma-Glutamylcysteine | cytosol | 6.3.2.2 | gshA [PA14_68730] | -
Glutathione synthetase | ATP + Glycine + gamma-Glutamylcysteine => ADP + Phosphate + GSH + H+ | cytosol | 6.3.2.3 | gshB [PA14_05310] | -
Glutathione oxidoreductase | NADP + 2 GSH <=> NADPH + H+ + Oxidized glutathione | cytosol | 1.6.4.2, 1.8.1.7 | gor [PA14_38330] | -